Organism: Homo sapiens

Function:
Participates in the synthesis of thyroid hormones. Transfers electrons from adrenodoxin reductase to the cholesterol side chain cleavage cytochrome P450

Enzyme or complex: Adrenodoxin, mitochondrial precursor FDX1 (Adrenodoxin, mitochondrial precursor, FDX1, UniProt P10109)